Regulon: L10_leader regulon
Species: Synechocystis sp. PCC 6803
Database: RegPrecise 3
Biological process: Ribosome biogenesis
Regulator family: RF00557
Regulog: L10_leader - Cyanobacteria
Regulator type: RNA regulatory element
Size: 2 genes in 1 operons
Method: comparative genomics reconstruction; positions are relative to the first gene's start codon

Regulated operons:
- rplJ-rplL. Element: ATTTATTTAACTGGC... at -213 (score 66.5). Genes: rplJ (sll1745): 50S ribosomal protein L10; rplL (sll1746): ribosomal protein L7/L12.
